gibberellin biosynthesis I (non C-3, non C-13 hydroxylation) (MetaCyc pathway; reactions matched in BKMS-react)

1. gibberellin a9 + 2-oxoglutarate + O2 = gibberellin a4 + succinate + CO2
   enzyme:  (EC 1.14.11); gibberellin 3beta-dioxygenase (EC 1.14.11.15) [Arabidopsis thaliana GA3OX1, GA3OX2, GA3OX3, GA3OX4]
   note: GA 3-oxidase(2-oxoglutarate dependent dioxygenase),GA3ox; natural substrates
   ids: KEGG R06336; MetaCyc RXN1F-165; SABIO-RK 5918; BRENDA BS288735
2. gibberellin A24 + dioxygen + 2-oxoglutarate = H+ + gibberellin A9 + CO2 + succinate
   enzyme:  (EC 1.14.11); gibberellin 2beta-dioxygenase (EC 1.14.11.13) [Arabidopsis thaliana GA2OX1, GA2OX2, GA2OX3, GA2OX4, GA2OX6, GA2OX7, GA2OX8]
   note: The reaction is unbalanced by 2 electrons. Currently, there is no explanation in the literature for that. Until such time as the reaction mechanism has been refined this reaction remains charge unbalanced but will be corrected as soon as new information is published.; natural substrates
   ids: MetaCyc RXN1F-164; BRENDA BS461603
3. Gibberellin A24 + 2-Oxoglutarate + Oxygen <=> Gibberellin A36 + Succinate + CO2
   enzyme: no enzyme assigned;  (EC 1.14.11)
   note: GA 3-oxidase(2-oxoglutarate dependent dioxygenase),GA3ox; natural substrates
   ids: KEGG R06335; MetaCyc RXN-6523
4. Gibberellin A12 + 2-Oxoglutarate + Oxygen <=> Gibberellin A15 open lactone + Succinate + CO2
   enzyme: no enzyme assigned;  (EC 1.14.11); gibberellin-44 dioxygenase (EC 1.14.11.12)
   note: GA 20-oxidase (2-oxoglutarate dependent dioxygenase),GA20ox; natural substrates
   ids: KEGG R06322; MetaCyc RXN1F-162; SABIO-RK 5904
5. Gibberellin A15 open lactone + 2-Oxoglutarate + Oxygen <=> Gibberellin A24 + Succinate + CO2 + H2O
   enzyme: no enzyme assigned; gibberellin-44 dioxygenase (EC 1.14.11.12);  (EC 1.14.20)
   note: GA 20-oxidase(2-oxoglutarate dependent dioxygenase),GA20ox; natural substrates
   ids: KEGG R06323; MetaCyc RXN1F-163; SABIO-RK 5905
6. gibberellin A25 + 2-oxoglutarate + dioxygen = gibberellin A13 + succinate + CO2
   enzyme:  (EC 1.14.11)
   note: natural substrates
   ids: MetaCyc RXN-6541
7. gibberellin A24 + dioxygen + 2-oxoglutarate = H+ + gibberellin A25 + CO2 + succinate
   enzyme:  (EC 1.14.11)
   note: C-20 Oxidation of gibberellin deactives biological activity.; natural substrates
   ids: MetaCyc RXN1F-99
Gene names in square brackets are Swiss-Prot proteins with that EC number.